Socs1 (MGI:MGI:1354910)
Organism: Mus musculus
Type: Gene Ontology causal activity model

Annotated activities:
- Socs1 has kinase inhibitor activity [direct assay: PMID 9202126]
- Socs1 acts causally upstream of or within cellular response to amino acid stimulus (occurs in liver) [direct assay: PMID 20548288]
- Socs1 acts causally upstream of or within obsolete cellular response to organic cyclic compound [sequence orthology: PMID 19414010]
- Socs1 acts causally upstream of or within cellular response to cytokine stimulus [sequence orthology: PMID 19414010]
- Socs1 acts causally upstream of or within regulation of receptor signaling pathway via JAK-STAT [mutant phenotype: PMID 21606371]
- Socs1 acts causally upstream of or within cytokine-mediated signaling pathway [mutant phenotype: PMID 11606785]
- Socs1 acts causally upstream of or within regulation of cytokine production [mutant phenotype: PMID 21606371]
- Socs1 acts causally upstream of or within regulation of tyrosine phosphorylation of STAT protein [mutant phenotype: PMID 21606371]
- Socs1 acts causally upstream of or within negative regulation of tyrosine phosphorylation of STAT protein [direct assay: PMID 9202127]
- Socs1 acts causally upstream of or within regulation of protein phosphorylation [direct assay: PMID 15169905]
- Socs1 acts causally upstream of or within cell surface receptor signaling pathway via JAK-STAT [direct assay: PMID 11854514]
- Socs1 acts causally upstream of or within fat cell differentiation [mutant phenotype: PMID 16127460]
- Socs1 acts causally upstream of or within negative regulation of insulin receptor signaling pathway [direct assay: PMID 15169905]
- Socs1 acts causally upstream of or within negative regulation of receptor signaling pathway via JAK-STAT [mutant phenotype: PMID 11371356, PMID 21606371]
- Socs1 has protein binding; input Pim2 [physical interaction: PMID 11854514]
- Socs1 has protein binding; input Insr [physical interaction: PMID 15169905]
- Socs1 has protein binding; input Jak2 [physical interaction: PMID 9202126]